FFAR2 (Homo sapiens): relations recorded in Comparative Toxicogenomics Database
This database curates links between chemicals and genes. Its gene-to-gene pairs are inferred by rule, often only because both genes are linked to the same chemical, so the cited papers may not show a direct effect.

FFAR2 is affected by 2,2',4,4'-Tetrabromodiphenyl ether [PMID 23146750]; CGP 52608 [PMID 28238834]; Selenium [PMID 17293063]; Vincristine [PMID 23649840]; all-trans-retinoic acid [PMID 33167477]; benzo[a]pyrene [PMID 27901495]; ethyl methanesulfonate [PMID 23649840]; formaldehyde [PMID 23649840]; methyl methanesulfonate [PMID 23649840]; propanal [PMID 26079696]; protein kinase inhibitor [PMID 28003376]; sulforaphane [PMID 26833863]; valproic acid [PMID 29154799].
FFAR2 is in a complex with RORA.